# CtsR regulon

Organism: Streptococcus pyogenes M1 GAS
Source: RegPrecise 3
Regulator type: Transcription factor
Regulation mode: repressor
Size: 7 genes in 5 operons
Method: comparative genomics reconstruction; positions are relative to the first gene's start codon

Regulated operons:
- clpP. Site: TATGATTTGACCTTTATTGACCAA at -125 (score 6.6). Genes: clpP (SPy0395): ATP-dependent Clp protease proteolytic subunit (EC 3.4.21.92).
- clpE. Site: TAAAGTTTGACCATTTTTGACTAA at -62 (score 6.7). Genes: clpE (SPy1509): ATP-dependent Clp protease, ATP-binding subunit ClpE.
- ctsR-clpC. Site: ATAGTCAGTTTTAGTCAAAATGTA at -78 (score 0.1). Genes: ctsR (SPy2074): Stress and heat shock response transcriptional regulator CtsR, CtsR family; clpC (SPy2073): ATP-dependent Clp protease ATP-binding subunit ClpC.
- groS-groL. Site: TTTTTCTTGACTATTTTTGACCAA at -107 (score 6.9). Genes: groS (SPy2072): Heat shock protein 60 family co-chaperone GroES; groL (SPy2070): Heat shock protein 60 family chaperone GroEL.
- clpL. Site: TTTTGTTTGACCTTTACTGACCTT at -172 (score 6.3). Genes: clpL (SPy0888): ATP-dependent Clp protease, ATP-binding subunit.

Biological process: Heat shock response
Effector: Heat shock
Regulator family: CtsR
Regulator locus tag: SPy2074
Regulog: CtsR - Streptococcaceae
